MNXR175077: xenobiotic-transporting ATPase

Reaction: H(+) (MNXM1) [side 1] + ADP (MNXM40333) [side 1] + narbomycin (MNXM739111) [side 2] + phosphate (MNXM9) [side 1] = ATP (MNXM3) [side 1] + narbomycin (MNXM739111) [side 1] + H2O (WATER) [side 1]
Mass and charge balanced. Transport between compartments.
Compounds:
- H(+) (MNXM1; mnx:PROTON), H, charge 1, SMILES [H+]
- ADP (MNXM40333; chebi:456216), C10H12N5O10P2, charge -3, SMILES NC1=NC=NC2=C1N=CN2[C@@H]1O[C@H](COP(=O)([O-])OP(=O)([O-])[O-])[C@@H](O)[C@H]1O
- narbomycin (MNXM739111; chebi:76801), C28H48NO7, charge 1, SMILES CC[C@H]1OC(=O)[C@H](C)C(=O)[C@H](C)[C@@H](O[C@@H]2O[C@H](C)C[C@H]([NH+](C)C)[C@H]2O)[C@@H](C)C[C@@H](C)C(=O)/C=C/[C@H]1C
- phosphate (MNXM9; chebi:43474), HO4P, charge -2, SMILES [H]OP(=O)([O-])[O-]
- ATP (MNXM3; chebi:30616), C10H12N5O13P3, charge -4, SMILES NC1=NC=NC2=C1N=CN2[C@@H]1O[C@H](COP(=O)([O-])OP(=O)([O-])OP(=O)([O-])[O-])[C@@H](O)[C@H]1O
- H2O (WATER; mnx:WATER), H2O, charge 0, SMILES [H]O[H]
EC numbers: 3.6.3.44 (Transferred entry: 7.6.2.2)

The same reaction in each source database:
- ModelSEED rxn18774 (xenobiotic-transporting ATPase; 3.6.3.44-RXN.ce.metaexp.CPD-13834_CPD-13834; ATP phosphohydrolase (steroid-exporting); ATP phosphohydrolase (xenobiotic-exporting); MDR protein; P-glycoprotein; PDR protein; multidrug-resistance protein; pleiotropic-drug-resistance protein; steroid-transporting ATPase): H2O [inside] + ATP [inside] + Narbomycin [inside] = ADP [inside] + Phosphate [inside] + H+ [inside] + Narbomycin [outside]
